Explicit biochemical KaiABC model simulated using the Gillespie algorithm
Biophysical clocks face a trade-off between internal and external noise resistance. Weerapat Pittayakanchit, et al. eLife. 2018;7:e37624. PMC6059770, F1

(a) The experimentally well-characterized clock in S. elongatus consists of a negative feedback-enabled self-sustained oscillator. KaiBC complexes sequester KaiA, preventing runaway KaiC molecules from going through the cycle independently. (b) The genome of P. marinus lacks kaiA. We assume a minimal model consistent with known facts () about this clock; KaiC phosphorylation proceeds without KaiA and hence different KaiC hexamers can proceed independently through the cycle. (c) We combine both clocks in one model with an interpolating parameter that selects between an S. elongatus-like KaiA-dependent pathway and an P. marinus-like KaiA-independent pathway. All reactions shown are assumed to be first order mass-action kinetics. We simulate such a system at different overall copy numbers using the Gillespie algorithm. (d) We find limit cycles for . The resulting limit cycles for violate the simplifying assumptions used in our dynamical systems (e.g., non-circular cycles of different size); and yet our results are qualitatively validated by this model ( from the main text).
